SIPA1L2 (Homo sapiens): relations recorded in Comparative Toxicogenomics Database
This database curates links between chemicals and genes. Its gene-to-gene pairs are inferred by rule, often only because both genes are linked to the same chemical, so the cited papers may not show a direct effect.

SIPA1L2 has its expression controlled by NOG [PMID 27188386]; PPARA [PMID 19710929].
SIPA1L2 is affected by (-)-epigallocatechin 3-gallate [PMID 22079256]; 17alpha-ethynylestradiol [PMID 20170705, 26865667]; 17beta-estradiol [PMID 21795739, 22217510, 32622090]; 2,2',4,4'-Tetrabromodiphenyl ether [PMID 31675489]; 2,2',5,5'-tetrachlorobiphenyl [PMID 36804509]; 2,3,7,8-tetrachlorodibenzodioxine [PMID 12377990, 22903824, 29704546, 33387578]; 2,4,6-tribromophenol [PMID 31675489]; 2,4-dibromophenyl 2,4,6-tribromophenyl ether [PMID 31675489]; 2-methylcholine [PMID 21179406]; 3,3',5,5'-tetrabromobisphenol A [PMID 31675489]; 5-aza-2'-deoxycytidine [PMID 23300844]; CGP 52608 [PMID 28238834]; CH-223191 [PMID 29704546]; FR900359 [PMID 37730182]; N(alpha)-methyl-L-tryptophan [PMID 31054353]; aflatoxin B1 [PMID 27153756]; all-trans-retinoic acid [PMID 21934132, 23724009]; aristolochic acid A [PMID 33212167]; benzo[a]pyrene [PMID 22178795, 32234424]; benzo[a]pyrene diol epoxide I [PMID 19150397, 20018196]; bisphenol A [PMID 20170705, 31601247, 31675489, 36232920]; calcitriol [PMID 21592394]; carbamazepine [PMID 25979313]; chloroacetaldehyde [PMID 25596134]; chromium(6+) [PMID 30690063].
SIPA1L2 is affected by cidofovir anhydrous [PMID 25596134]; cisplatin [PMID 23300844, 25596134]; clodronic acid [PMID 25596134]; clothianidin [PMID 29044138]; cobalt dichloride [PMID 19320972]; cyclosporin A [PMID 20106945]; cytarabine [PMID 21198554]; decabromodiphenyl ether [PMID 31675489]; dexamethasone [PMID 25047013]; diallyl trisulfide [PMID 34995734]; dioxygen [PMID 25596134]; dorsomorphin [PMID 27188386]; ethyl methanesulfonate [PMID 23649840]; formaldehyde [PMID 23416264]; genistein [PMID 26865667]; ifosfamide [PMID 25596134]; leflunomide [PMID 28988120]; mercury dibromide [PMID 26272509, 27188386]; methyl methanesulfonate [PMID 23649840]; methylmercury chloride [PMID 28001369]; norethisterone acetate [PMID 22217510]; paracetamol [PMID 29067470, 33387578]; phenylmercury acetate [PMID 26272509, 27188386]; pirinixic acid [PMID 19710929]; potassium chromate [PMID 22079256, 22714537].
SIPA1L2 is affected by progesterone [PMID 21795739]; sodium arsenite [PMID 29361514, 34032870]; testosterone [PMID 21592394]; trichostatin A [PMID 24935251]; urethane [PMID 28818685]; valproic acid [PMID 24935251, 28001369, 29154799, 37505509].
SIPA1L2 is in a complex with RORA.